VMA6 (SGD:S000004439)
GO-CAM causal activity model. Organism: Saccharomyces cerevisiae S288C.

Annotated activities:
- VMA6 acts in vacuolar transport [mutant phenotype: PMID 8509410]
Other statements:
- VMA6 (contributes to proton-transporting ATPase activity, rotational mechanism) [mutant phenotype: PMID 8509410]
- VMA6 (located in fungal-type vacuole membrane) [direct assay: PMID 8509410]
- VMA6 (part of vacuolar proton-transporting V-type ATPase, V0 domain) [author statement supported by traceable reference: PMID 9442887]